SP6 (Homo sapiens): relations recorded in Comparative Toxicogenomics Database
Gene-to-gene relations here were derived automatically, often by joining two papers through a shared chemical. They need not mean that one gene acts on the other.

SP6 has its expression controlled by NOG [PMID 27188386]; TGFB1 [PMID 30165855].
SP6 is affected by 17beta-estradiol [PMID 30165855]; Aflatoxin B2 alpha [PMID 30157460]; Licochalcone B [PMID 33647349]; S-(1,2-dichlorovinyl)-L-cysteine [PMID 35811015]; aflatoxin B1 [PMID 27153756, 30157460]; aristolochic acid A [PMID 33212167]; atrazine [PMID 22378314]; benzo[a]pyrene [PMID 27901495, 30157460]; butanal [PMID 26079696]; cisplatin [PMID 27392435]; dorsomorphin [PMID 27188386]; doxorubicin [PMID 29803840]; fonofos [PMID 22847954]; lipopolysaccharide [PMID 35811015]; nickel atom [PMID 24768652]; p-chloromercuribenzoic acid [PMID 26272509, 27188386]; panobinostat [PMID 26272509, 27188386]; parathion [PMID 22847954]; phenylmercury acetate [PMID 26272509, 27188386]; sodium arsenite [PMID 34032870]; terbufos [PMID 22847954]; trichostatin A [PMID 24935251]; triclosan [PMID 30510588]; urethane [PMID 28818685]; valproic acid [PMID 17292431, 23179753, 24383497, 25979313, 26272509, 27188386 and 2 more].